Curated chemical-gene interactions, Comparative Toxicogenomics Database
Organism: Danio rerio

The compound results in decreased expression of mRNA:
- aclya, adh8a, hmgcra, pex11a (PMID 32979392)

The compound results in increased expression of mRNA:
- celf3a (PMID 32979392)

Compound: glycolic acid (MeSH C031149)
